Protein: Jun (Jun proto-oncogene, AP-1 transcription factor subunit)
Organism: Rattus norvegicus
Source: PhosphoSitePlus regulatory sites
Protein type: Oncoprotein; Transcription factor
UniProt: P17325

Modified sites with a known effect (2):
- S63 phosphorylation: KNSDLLTsPDVGLLK | domain Jun | function: activity, induced; protein stabilization | process: transcription, induced; transcription, altered; cell growth, altered | PMID 12169099; 1749429; 32589657
- S73 phosphorylation: VGLLKLAsPELERLI | domain Jun | function: activity, induced; protein stabilization | process: transcription, altered; cell growth, altered | PMID 12169099; 1749429
